Pathway: UDP-N-acetyl-alpha-D-glucosamine biosynthesis
Organism: Nitrosomonas eutropha (strain DSM 101675 / C91 / Nm57)

Class: Nucleotide-sugar biosynthesis

Sub-pathway: N-acetyl-alpha-D-glucosamine 1-phosphate from alpha-D-glucosamine 6-phosphate (route II)
Step 2 of 2: Bifunctional protein GlmU, gene glmU (Neut_0279), UniProt Q0AJA8, EC 2.7.7.23, 2.3.1.157
  alpha-D-glucosamine 1-phosphate + acetyl-CoA = N-acetyl-alpha-D-glucosamine 1-phosphate + CoA + H(+) [RHEA:13725]
  N-acetyl-alpha-D-glucosamine 1-phosphate + UTP + H(+) = UDP-N-acetyl-alpha-D-glucosamine + diphosphate [RHEA:13509]
  Cofactors: Mg(2+)
  Location: Cytoplasm
  Evidence for the pathway: by sequence model

Sub-pathway: UDP-N-acetyl-alpha-D-glucosamine from N-acetyl-alpha-D-glucosamine 1-phosphate
Step 1 of 1: Bifunctional protein GlmU, gene glmU (Neut_0279), UniProt Q0AJA8, EC 2.7.7.23, 2.3.1.157
  alpha-D-glucosamine 1-phosphate + acetyl-CoA = N-acetyl-alpha-D-glucosamine 1-phosphate + CoA + H(+) [RHEA:13725]
  N-acetyl-alpha-D-glucosamine 1-phosphate + UTP + H(+) = UDP-N-acetyl-alpha-D-glucosamine + diphosphate [RHEA:13509]
  Cofactors: Mg(2+)
  Location: Cytoplasm
  Evidence for the pathway: by sequence model
